Organism: Drosophila persimilis (Fruit fly)

Member: tRNA (guanine-N(7)-)-methyltransferase, gene GL18335, UniProt B4H4I3, EC 2.1.1.33
  guanosine(46) in tRNA + S-adenosyl-L-methionine = N(7)-methylguanosine(46) in tRNA + S-adenosyl-L-homocysteine [RHEA:42708]
  Location: Nucleus
  Function: Catalyzes the formation of N(7)-methylguanine at position 46 (m7G46) in tRNA.
  Evidence for the pathway: by sequence model
Member: tRNA (guanine-N(7)-)-methyltransferase non-catalytic subunit wuho, gene wuho, UniProt B4GXH4
  Location: Nucleus. Cytoplasm
  Function: Required for the Mettl1-dependent formation of N(7)-methylguanine at position 46 (m7G46) in tRNA (By similarity). In the Mettl1-wuho methyltransferase complex, it is required to stabilize and induce conformational changes of the catalytic subunit (By similarity). Required for binding of nanos mRNA and repression of translation by the mei-P26-bgcn-bam-sxl complex. May cooperate with mei-P26 and nanos to derepress the BMP signaling pathway. May cooperate with mei-P26 to suppress expression of a subset of microRNAs. May cooperate with mei-P26 to regulate bam expression levels in germline cells during gametogenesis. Required to promote mitosis to meiosis transition during gametogenesis. May regulate germline cell division in part by regulating ribosome biogenesis (By similarity).
  Evidence for the pathway: by sequence model

Pathway: N(7)-methylguanine-tRNA biosynthesis (trna modification) in Drosophila persimilis (Fruit fly).
